A compound

Properties
- Formula: C19H25FO2
- Exact mass: 304.1839
- Mol weight: 304.399

Name of this compound: 16beta-Fluoroandrost-4-ene-3,17-dione
KEGG compound C14886

Cross-references
- PubChem: 17395884
- ChEBI: 79413
- NIKKAJI: J2.790.328B
